Hormonal Regulation of PIN Trafficking.Polar auxin transporters (e.g., PINs) undergo constant recycling between the plasma membrane and endosomal compartments (green arrows)
All Roads Lead to Auxin: Post-translational Regulation of Auxin Transport by Multiple Hormonal Pathways. Hana Semeradova, et al. Plant Commun. 2020 May 11;1(3):100048. PMC7747973, Figure 1

Hormonal Regulation of PIN Trafficking.Polar auxin transporters (e.g., PINs) undergo constant recycling between the plasma membrane and endosomal compartments (green arrows). In response to developmental or environmental signals, the levels of PINs can be downregulated by their re-direction for lytic degradation to vacuoles (blue arrows). Plant hormones interfere with distinct steps of the PIN trafficking pathway, thereby contributing to fine-tuning of auxin transport and regulation of plant growth and development. ABA, abscisic acid; BR, brassinosteroids; CK, cytokinins; GA, gibberellic acid; JA, jasmonic acid; NO, nitric oxide; SA, salicylic acid; SL, strigolactones; LE, late endosome; MVB, multivesicular body; PVC, prevacuolar compartment; TGN, trans-Golgi network.
